oxidized [electron-transfer flavoprotein] (cpd42062) in ModelSEED biochemistry

Formed in:
- 2 ATP + 2 Cob(II)yrinate diamide + Reduced electron-transferring flavoprotein <=> 3 H+ + 2 Triphosphate + 2 Adenosyl cobyrinate diamide + oxidized [electron-transfer flavoprotein] (rxn48688)
- 2 ATP + Reduced electron-transferring flavoprotein + 2 Cbi(II) <=> 3 H+ + 2 Triphosphate + 2 Adenosyl cobinamide + oxidized [electron-transfer flavoprotein] (rxn48927)
- Reduced electron-transferring flavoprotein + a ubiquinone <=> H+ + oxidized [electron-transfer flavoprotein] + a ubiquinol (rxn49592)
- 2 ATP + 2 Vitamin B12r + Reduced electron-transferring flavoprotein <=> 3 H+ + 2 Triphosphate + 2 adenosylcob(III)alamin + oxidized [electron-transfer flavoprotein] (rxn49836)
- Reduced electron-transferring flavoprotein + 2 cob(II)alamin-[corrinoid adenosyltransferase] <=> 3 H+ + oxidized [electron-transfer flavoprotein] + 2 cob(I)alamin-[corrinoid adenosyltransferase] (rxn54160)
- Reduced electron-transferring flavoprotein + 2 cob(II)yrinate a,c diamide-[corrinoid adenosyltransferase] <=> 3 H+ + oxidized [electron-transfer flavoprotein] + 2 cob(I)yrinate a,c diamide-[corrinoid adenosyltransferase] (rxn54163)
- Reduced electron-transferring flavoprotein + 2 cob(II)inamide-[corrinoid adenosyltransferase] <=> 3 H+ + oxidized [electron-transfer flavoprotein] + 2 cob(I)inamide-[corrinoid adenosyltransferase] (rxn54341)
- 2 H2O + 2 ATP + Reduced electron-transferring flavoprotein + 2 Cbi(II) <=> 2 Phosphate + 2 PPi + 3 H+ + 2 Adenosyl cobinamide + oxidized [electron-transfer flavoprotein] (rxn56176)
- 2 H2O + 2 ATP + 2 Vitamin B12r + Reduced electron-transferring flavoprotein <=> 2 Phosphate + 2 PPi + 3 H+ + 2 adenosylcob(III)alamin + oxidized [electron-transfer flavoprotein] (rxn56177)
Consumed in:
- H2O + H+ + (CH3)2NH + oxidized [electron-transfer flavoprotein] <=> Formaldehyde + Methanamine + Reduced electron-transferring flavoprotein (rxn48604)
- H2O + H+ + (CH3)3N + oxidized [electron-transfer flavoprotein] <=> Formaldehyde + (CH3)2NH + Reduced electron-transferring flavoprotein (rxn48716)
- H+ + Isovaleryl-CoA + oxidized [electron-transfer flavoprotein] <=> Dimethylacryloyl-CoA + Reduced electron-transferring flavoprotein (rxn48742)
- H+ + Cyclohex-1-ene-1-carboxyl-CoA + oxidized [electron-transfer flavoprotein] <=> Cyclohexa-1,5-dienecarbonyl-CoA + Reduced electron-transferring flavoprotein (rxn48800)
- 2 H+ + Glutaryl-CoA + oxidized [electron-transfer flavoprotein] <=> CO2 + Crotonyl-CoA + Reduced electron-transferring flavoprotein (rxn48831)
- H+ + Short-chain acyl-CoA + oxidized [electron-transfer flavoprotein] <=> Dehydroacyl-CoA + Reduced electron-transferring flavoprotein (rxn48912)
- H+ + Sarcosine + oxidized [electron-transfer flavoprotein] + (6S)-5,6,7,8-tetrahydrofolyl-(gamma-L-Glu)(n) <=> Glycine + Reduced electron-transferring flavoprotein + (6R)-5,10-methylenetetrahydrofolyl-(gamma-L-Glu)(n) (rxn49305)
- H+ + Glutaryl-CoA + oxidized [electron-transfer flavoprotein] <=> Glutaconyl-1-CoA + Reduced electron-transferring flavoprotein (rxn49360)
- H+ + Benzylsuccinyl-CoA + oxidized [electron-transfer flavoprotein] <=> E-Phenylitaconyl-CoA + Reduced electron-transferring flavoprotein (rxn49375)
- H+ + Butyryl-CoA + oxidized [electron-transfer flavoprotein] <=> Crotonyl-CoA + Reduced electron-transferring flavoprotein (rxn49588)
- H+ + Propionyl-CoA + oxidized [electron-transfer flavoprotein] <=> Acrylyl-CoA + Reduced electron-transferring flavoprotein (rxn49994)
- H+ + Cyclohexane-1-carboxyl-CoA + oxidized [electron-transfer flavoprotein] <=> Cyclohex-1-ene-1-carboxyl-CoA + Reduced electron-transferring flavoprotein (rxn50908)
- H+ + Palmitoyl-CoA + oxidized [electron-transfer flavoprotein] <=> (2E)-Hexadecenoyl-CoA + Reduced electron-transferring flavoprotein (rxn51734)
- H+ + Pentanoyl-CoA + oxidized [electron-transfer flavoprotein] <=> Pent-2-enoyl-CoA + Reduced electron-transferring flavoprotein (rxn51735)
- H+ + Hexanoyl-CoA + oxidized [electron-transfer flavoprotein] <=> (2E)-Hexenoyl-CoA + Reduced electron-transferring flavoprotein (rxn51737)
- H+ + 2-Methylbutyryl-CoA + oxidized [electron-transfer flavoprotein] <=> Tiglyl-CoA + Reduced electron-transferring flavoprotein (rxn51792)
- H+ + Isobutyryl-CoA + oxidized [electron-transfer flavoprotein] <=> Methacrylyl-CoA + Reduced electron-transferring flavoprotein (rxn51865)
- H+ + a 2,3-saturated acyl-CoA + oxidized [electron-transfer flavoprotein] <=> Reduced electron-transferring flavoprotein + a (2E)-enoyl-CoA (rxn51966)
- H+ + (2S)-Methylsuccinyl-CoA + oxidized [electron-transfer flavoprotein] <=> Mesaconyl-CoA + Reduced electron-transferring flavoprotein (rxn52007)
- H+ + Behenoyl-CoA + oxidized [electron-transfer flavoprotein] <=> Reduced electron-transferring flavoprotein + (2E)-docosenoyl-CoA (rxn52425)
- H+ + Lignoceroyl-CoA + oxidized [electron-transfer flavoprotein] <=> Reduced electron-transferring flavoprotein + (2E)-lignocerenoyl-CoA (rxn52426)
- H+ + Icosanoyl-CoA + oxidized [electron-transfer flavoprotein] <=> Reduced electron-transferring flavoprotein + (2E)-arachidoenoyl-CoA (rxn52427)
- H+ + strcoa + oxidized [electron-transfer flavoprotein] <=> Reduced electron-transferring flavoprotein + (2E)-Octadecenoyl-CoA (rxn52428)
- H+ + Lauroyl-CoA + oxidized [electron-transfer flavoprotein] <=> (2E)-Dodecenoyl-CoA + Reduced electron-transferring flavoprotein (rxn52438)
- H+ + Oleoyl-CoA + oxidized [electron-transfer flavoprotein] <=> Reduced electron-transferring flavoprotein + (2E,9Z)-octadecenoyl-CoA (rxn52439)
- H+ + 16:1-delta9-CoA + oxidized [electron-transfer flavoprotein] <=> Reduced electron-transferring flavoprotein + (2E,9Z)-hexadecenoyl-CoA (rxn52440)
- H+ + Myristoyl-CoA + oxidized [electron-transfer flavoprotein] <=> (2E)-Tetradecenoyl-CoA + Reduced electron-transferring flavoprotein (rxn52443)
- H+ + (7Z)-hexadec-7-enoyl-CoA + oxidized [electron-transfer flavoprotein] <=> Reduced electron-transferring flavoprotein + (2E,7Z)-hexadecenoyl-CoA (rxn52466)
- H+ + (5Z)-tetradec-5-enoyl-CoA + oxidized [electron-transfer flavoprotein] <=> Reduced electron-transferring flavoprotein + 2-trans,5-cis-tetradecadienoyl-CoA (rxn52467)
- H+ + Decanoyl-CoA + oxidized [electron-transfer flavoprotein] <=> (2E)-Decenoyl-CoA + Reduced electron-transferring flavoprotein (rxn52567)
- H+ + Octanoyl-CoA + oxidized [electron-transfer flavoprotein] <=> (2E)-Octenoyl-CoA + Reduced electron-transferring flavoprotein (rxn52568)
- H+ + (4Z,7Z,10Z,13Z,16Z,19Z)-Docosahexaenoyl-CoA + oxidized [electron-transfer flavoprotein] <=> Reduced electron-transferring flavoprotein + (2E,4Z,7Z,10Z,13Z,16Z,19Z)-docosaheptaenoyl-CoA (rxn52569)
- H+ + Linoleoyl-CoA + oxidized [electron-transfer flavoprotein] <=> Reduced electron-transferring flavoprotein + (2E,9Z,12Z)-octadecatrienoyl-CoA (rxn52570)
- H+ + (9E)-octadec-9-enoyl-CoA + oxidized [electron-transfer flavoprotein] <=> Reduced electron-transferring flavoprotein + (2E,9E)-octadecadienoyl-CoA (rxn52571)
- H+ + heptadecanoyl-CoA + oxidized [electron-transfer flavoprotein] <=> Reduced electron-transferring flavoprotein + trans-2-heptadecenoyl-CoA (rxn52572)
- H+ + undecanoyl-CoA + oxidized [electron-transfer flavoprotein] <=> Reduced electron-transferring flavoprotein + (3E)-undec-2-enoyl-CoA (rxn52573)
- H+ + pentadecanoyl-CoA + oxidized [electron-transfer flavoprotein] <=> Reduced electron-transferring flavoprotein + (2E)-pentadecenoyl-CoA (rxn52574)
- H+ + Nonanoyl-CoA + oxidized [electron-transfer flavoprotein] <=> Reduced electron-transferring flavoprotein + 2-trans-nonenoyl-CoA (rxn52575)
- H+ + cerotoyl-CoA + oxidized [electron-transfer flavoprotein] <=> Reduced electron-transferring flavoprotein + (2E)-cerotenoyl-CoA (rxn52577)
- H+ + tricosanoyl-CoA + oxidized [electron-transfer flavoprotein] <=> Reduced electron-transferring flavoprotein + (2E)-tricosenoyl-CoA (rxn52578)
- H+ + 2-methylhexanoyl-CoA + oxidized [electron-transfer flavoprotein] <=> Reduced electron-transferring flavoprotein + 2-methylhexenoyl-CoA (rxn52587)
- H+ + (5E)-tetradecenoyl-CoA + oxidized [electron-transfer flavoprotein] <=> Reduced electron-transferring flavoprotein + (2E,5E)-tetradecadienoyl-CoA (rxn52841)
- H+ + gamma-butyrobetainyl-CoA + oxidized [electron-transfer flavoprotein] <=> Reduced electron-transferring flavoprotein + crotonobetainyl-CoA (rxn53177)
- H+ + 3-S-methylthiopropionyl-CoA + oxidized [electron-transfer flavoprotein] <=> Reduced electron-transferring flavoprotein + methylthioacryloyl-CoA (rxn53337)
- H+ + Dimethylglycine + oxidized [electron-transfer flavoprotein] + (6S)-5,6,7,8-tetrahydrofolyl-(gamma-L-Glu)(n) <=> Sarcosine + Reduced electron-transferring flavoprotein + (6R)-5,10-methylenetetrahydrofolyl-(gamma-L-Glu)(n) (rxn53372)
- H+ + 2 oxidized [electron-transfer flavoprotein] + L-prolyl-[peptidyl-carrier protein] <=> 2 Reduced electron-transferring flavoprotein + (1H-pyrrole-2-carbonyl)-[peptidyl-carrier protein] (rxn53834)
- H+ + Phloretate + oxidized [electron-transfer flavoprotein] <=> 4-Coumarate + Reduced electron-transferring flavoprotein (rxn54774)
- H+ + Phenylpropanoate + oxidized [electron-transfer flavoprotein] <=> (E)-Cinnamate + Reduced electron-transferring flavoprotein (rxn54775)
- H+ + indole-3-propionate + oxidized [electron-transfer flavoprotein] <=> Reduced electron-transferring flavoprotein + 3-(3-indolyl)acrylic acid (rxn54800)
- H+ + (2R)-2-methylbutanoyl-CoA + oxidized [electron-transfer flavoprotein] <=> Reduced electron-transferring flavoprotein + ethylacryloyl-CoA (rxn55832)
- H+ + valproyl-CoA + oxidized [electron-transfer flavoprotein] <=> Reduced electron-transferring flavoprotein + (2E)-2-propylpent-2-enoyl-CoA (rxn55844)